Compound: 2,5-Dimethoxy-4-ethylthiophenethylamine
KEGG compound C22715
Also called: 2C-T-2; 2-(4-Ethylsulfanyl-2,5-dimethoxyphenyl)ethanamine

Properties:
- Formula: C12H19NO2S
- Exact mass: 241.1137
- Mol weight: 241.35

Classification:
- Narcotics and psychotropics in Japan [br08308.html] > Narcotics by Cabinet Order Article 1 (163 substances)

Cross-references:
- CAS: 207740-24-7
- PubChem: 497620070
